MIR635 (Homo sapiens): relations recorded in Comparative Toxicogenomics Database

MIR635 is affected by 2,2',4,4'-Tetrabromodiphenyl ether [PMID 31173147]; Radon [PMID 23294299]; perfluorooctanoic acid [PMID 36326898].